EC 1.1.1.220: 6-pyruvoyltetrahydropterin 2'-reductase (BRENDA)
Reaction: 6-Lactoyl-5,6,7,8-tetrahydropterin + NADP+ = 6-pyruvoyltetrahydropterin + NADPH + H+
Class: Oxidoreductases > Acting on the CH-OH group of donors > With NAD+ or NADP+ as acceptor
Synonyms: 6-pyruvoyl tetrahydropterin (2'-oxo)reductase, 6-pyruvoyl-tetrahydropterin 2'-reductase, 6-pyruvoyltetrahydropterin reductase, 6PPH4(2'-oxo) reductase, pyruvoyl-tetrahydropterin reductase
KEGG pathways: Folate biosynthesis
MetaCyc pathways: erythro-tetrahydrobiopterin biosynthesis I; threo-tetrahydrobiopterin biosynthesis

Protein:
- Rattus norvegicus [Milstien 1985, Milstien 1989]
- bovine; Bos taurus [Milstien 1985]
- enzyme is identical to aldose reductase; Homo sapiens [Steinerstauch 1989]

Natural substrates and products:
- 6-pyruvoyltetrahydropterin + NADPH -> 6-lactoyl-5,6,7,8-tetrahydropterin + NADP+ (involved in de novo biosynthesis of tetrahydrobiopterin); Rattus norvegicus, Bos taurus, Homo sapiens [Milstien 1985, Steinerstauch 1989]
- 6-pyruvoyltetrahydropterin + NADPH => 6-lactoyl-5,6,7,8-tetrahydropterin + NADP+ (involved in de novo biosynthesis of tetrahydrobiopterin); Rattus norvegicus [Milstien 1989]

Substrates and products:
- typical substrates of aldose reductase tested as substrates; Homo sapiens [Steinerstauch 1989]
- 4-nitrobenzaldehyde + NADPH -> 4-nitrobenzylalcohol + NADP+; Rattus norvegicus, Homo sapiens [Milstien 1989, Steinerstauch 1989]
- 6-pyruvoyltetrahydropterin + NADPH -> 6-lactoyl-5,6,7,8-tetrahydropterin + NADP+; Rattus norvegicus, Bos taurus, Homo sapiens [Milstien 1985, Steinerstauch 1989]
- 6-pyruvoyltetrahydropterin + NADPH => 6-lactoyl-5,6,7,8-tetrahydropterin + NADP+; Rattus norvegicus [Milstien 1989]
- menadione + NADPH -> ?; Rattus norvegicus [Milstien 1989]
- Phenanthrenequinone + NADPH -> ?; Rattus norvegicus [Milstien 1989]

Cofactors:
- NADPH; Rattus norvegicus [Milstien 1989]

KM:
- 0.001 mM for 6-pyruvoyltetrahydropterin; Rattus norvegicus [Milstien 1989]
- 0.1 mM for 4-nitrobenzaldehyde; Rattus norvegicus [Milstien 1989]

Specific activity:
- 0.0000159 µmol/min/mg; Bos taurus [Milstien 1985]
- 0.000021 µmol/min/mg (liver); Rattus norvegicus [Milstien 1985]
- 0.0000514 µmol/min/mg (brain); Rattus norvegicus [Milstien 1985]
- 22 µmol/min/mg (crude extract); Rattus norvegicus [Milstien 1989]
- 49300 µmol/min/mg (purified enzyme); Rattus norvegicus [Milstien 1989]

Source tissue:
- adrenal medulla; Bos taurus [Milstien 1985]
- brain; Rattus norvegicus [Milstien 1985]
- brain (highest concentration in striatum and midbrain); Rattus norvegicus [Milstien 1989]
- liver; Rattus norvegicus, Homo sapiens [Milstien 1985, Steinerstauch 1989]

Subunits:
- monomer (SDS-PAGE, gel filtration); Rattus norvegicus [Milstien 1989]

Molecular weight:
- 37000 Da (SDS-PAGE, gel filtration); Rattus norvegicus [Milstien 1989]

Purification:
- from brain; Rattus norvegicus [Milstien 1985, Milstien 1989]

References:
[Milstien 1985] Milstien, S.; Kaufman, S. Biosynthesis of tetrahydrobiopterin: conversion of dihydroneopterin triphosphate to tetrahydropterin intermediates (1985), Biochem. Biophys. Res. Commun., 128, 1099-1107.
[Milstien 1989] Milstien, S.; Kaufman, S. The biosynthesis of tetrahydrobiopterin in rat brain. Purification and characterization of 6-pyruvoyl tetrahydropterin (2-oxo)reductase (1989), J. Biol. Chem., 264, 8066-8073.
[Steinerstauch 1989] Steinerstauch, P.; Wermuth, B.; Leimbacher, W.; Curtius, H.C. Human liver 6-pyruvoyl tetrahydropterin reductase is biochemically and immunologically indistinguishable from aldose reductase (1989), Biochem. Biophys. Res. Commun., 164, 1130-1136.